Reaction: Hepoxilin B3 + H2O = (10,11S,12R)-trihydroxy-(5Z,8Z,14Z)-eicosatrienoate
Mass and charge balanced.

The same reaction in each source database:
- ModelSEED: H2O + Hepoxilin B3 = Trioxilin B3

Names: Hepoxilin B3 hydrolase; R07037
EC numbers: 3.3.2.-
Source identifiers: ModelSEED rxn04843
MetaNetX MNXR149741
